Ortholog: toxin YqcG
KEGG ortholog K21491
Symbol: yqcG
EC: 3.1.-.-

Functional classification
  KEGG Orthology (KO) > Brite Hierarchies > Protein families: signaling and cellular processes > Prokaryotic defense system
  Prokaryotic defense system > Toxin-antitoxin system (TA system) > Type II TA system > YqcG-YqcF

Genes in model organisms
  Bacillus subtilis subsp. subtilis 168: yqcG

Cross-references
  COG: COG5444

References
  Holberger LE et al. A novel family of toxin/antitoxin proteins in Bacillus species. FEBS Lett 586:132-6 (2012) doi:10.1016/j.febslet.2011.12.020
